Organism: Pinus taeda (Loblolly pine)

Member: Bifunctional levopimaradiene synthase, chloroplastic, gene LPS, UniProt Q50EK2, EC 4.2.3.32, 4.2.3.132, 5.5.1.12
  (2E,6E,10E)-geranylgeranyl diphosphate = (+)-copalyl diphosphate [RHEA:24316] PMID:16497345
  (+)-copalyl diphosphate = abieta-8(14),12-diene + diphosphate [RHEA:25548] PMID:16497345
  (+)-copalyl diphosphate = neoabietadiene + diphosphate [RHEA:33987] PMID:16497345
  Cofactors: Mg(2+)
  Location: Plastid, chloroplast
Member: (-)-alpha-pinene synthase, chloroplastic, gene PT1, UniProt Q84KL6, EC 4.2.3.119
  (2E)-geranyl diphosphate = (1S,5S)-alpha-pinene + diphosphate [RHEA:25488] PMID:12623076
  Cofactors: Mg(2+), Mn(2+), K(+)
  Location: Plastid, chloroplast
Member: (-)-alpha-terpineol synthase, chloroplastic, gene PT10, UniProt Q84KL4, EC 4.2.3.111
  (2E)-geranyl diphosphate + H2O = (S)-alpha-terpineol + diphosphate [RHEA:32551] PMID:12623076
  Cofactors: Mg(2+), Mn(2+)
  Location: Plastid, chloroplast
  Function: Involved in defensive oleoresin formation in conifers in response to insect attack or other injury. Involved in monoterpene (C10) olefins biosynthesis. Produces 57.3% alpha-terpineol (15.1% (+)/84.9% (-)), 27.6% limonene (25.2% (+)/74.8% (-)), 8% terpinolene, 4.7% beta-pinene (14.8% (+)/85.2% (-)), 1.3% alpha-pinene (100% (+)) and 1.1% myrcene.
Member: (+)-alpha-pinene synthase, chloroplastic, gene PT30, UniProt Q84KL3, EC 4.2.3.121
  (2E)-geranyl diphosphate = (1R,5R)-alpha-pinene + diphosphate [RHEA:32575] PMID:12623076
  Cofactors: Mg(2+), Mn(2+), K(+)
  Location: Plastid, chloroplast
Member: Alpha-farnesene synthase, gene PT5, UniProt Q84KL5, EC 4.2.3.46
  (2E,6E)-farnesyl diphosphate = (3E,6E)-alpha-farnesene + diphosphate [RHEA:27421] PMID:12623076
  Cofactors: Mn(2+)
  Location: Cytoplasm

Pathway: oleoresin biosynthesis (terpene metabolism) in Pinus taeda (Loblolly pine).
